Curated chemical-gene interactions, Comparative Toxicogenomics Database
Organism: Rattus norvegicus

Interactions in context:
- the compound inhibits the reaction [[Benzene results in increased activity of CYP2E1 protein] which results in increased metabolism of 2-dichlorobenzene] (PMID 9817075)
- the compound inhibits the reaction [[Benzene results in increased activity of CYP2E1 protein] which results in increased metabolism of chlorobenzene] (PMID 9817075)
- [Glucose co-treated with the compound] results in decreased expression of INS1 (PMID 19492079)
- [Glucose co-treated with the compound] results in increased expression of SLC30A3 mRNA (PMID 19492079)
- [Glucose co-treated with the compound] results in decreased expression of SLC30A8 (PMID 19492079)

Compound: dihydroxyethyldithiocarbamate (MeSH C039353)
